Caption: Proposed biosynthetic pathway. Substructures in green boxes are associated with isolated molecules, as mentioned above. Red-framed structures indicate what are so far only hypothetical structure analogues following the predicted biosynthetic scheme.
Paper: Discovery of Ircinianin Lactones B and C—Two New Cyclic Sesterterpenes from the Marine Sponge Ircinia wistarii. Thomas Majer, et al. Mar Drugs. 2022 Aug;20(8):532. PMC9410537, F6
Pathway figure: Ircinianin Lactones B and C—Two New Cyclic Sesterterpenes from the Marine Sponge Ircinia wistarii
